SETDB1 activation through monoubiquitination by UBE2E2. (Human)
GO-CAM causal activity model. Organism: Homo sapiens.

Activities in causal order:
1. ubiquitin conjugating enzyme activity, enabled by UBE2E2 [PMID 27237050]
   input: SETDB1 [PMID 27237050]
   part of: protein monoubiquitination [PMID 27237050]
   directly positively regulates (+) step 2 (SETDB1 histone H3K9 trimethyltransferase activity) [PMID 27237050]
2. histone H3K9 trimethyltransferase activity, enabled by SETDB1 [PMID 14536086]
   occurs in: nucleus [PMID 27732843]
   part of: negative regulation of gene expression [PMID 39096901]

Gene products: SETDB1, UBE2E2